Relations of Homo sapiens DYSF in Comparative Toxicogenomics Database, through Pathway Commons
Gene-to-gene relations here were derived automatically, often by joining two papers through a shared chemical. They need not mean that one gene acts on the other.

DYSF has its expression controlled by TGFB1 [PMID 30165855].
DYSF has its state changed by ADIPOQ [PMID 19081562, 27156127]; AKR1C3 [PMID 19010312, 20036328, 27156127]; AQP7 [PMID 11972053, 32406909]; AQP9 [PMID 11972053, 19341753, 32406909]; AS3MT [PMID 28537708, 32406909]; BMP15 [PMID 22366471, 27156127]; BMP2 [PMID 23313114, 27156127]; CGA [PMID 19501113, 20378682, 22451503, 27156127]; CGB3 [PMID 8263139, 18191855, 19368227, 20130263, 22429990, 22461451 and 2 more]; CGB5 [PMID 8263139, 18191855, 19368227, 20130263, 22429990, 22461451 and 2 more]; CGB8 [PMID 8263139, 18191855, 19368227, 20130263, 22429990, 22461451 and 2 more]; COMT [PMID 15288375, 27156127]; CTSL [PMID 23968587, 32406909]; CYP19A1 [PMID 9435150, 16024248, 16030167, 16054388, 16569475, 21259292 and 4 more]; CYP1A1 [PMID 27156127, 31374317]; CYP2C19 [PMID 9714305, 27156127]; ESR1 [PMID 16061840, 27156127]; ESRRA [PMID 20351196, 27156127]; FGF8 [PMID 27156127]; FGF9 [PMID 22798350, 27156127]; FSHB [PMID 8263139, 17028438, 18535249, 19081562, 19501113, 22067323 and 12 more]; GDF9 [PMID 22366471, 27156127]; GSTO1 [PMID 16930657, 32406909]; HSD17B1 [PMID 16054388, 18855374, 27156127]; HSD17B12 [PMID 16166196, 17280614, 17641292, 27156127].
DYSF has its state changed by HSD17B2 [PMID 16054388, 27156127]; HSD17B4 [PMID 16054388, 27156127]; HSD17B7 [PMID 16054388, 27156127]; IGF1 [PMID 17656051, 19081562, 21239528, 21315524, 22798350, 23152920 and 2 more]; IGF2 [PMID 24055520, 27156127]; LHB [PMID 8263139, 19394185, 23433069, 27156127]; NAMPT [PMID 23315983, 27156127]; PNP [PMID 12928150, 19248796, 32406909]; PRL [PMID 2943108, 12650681, 27156127]; SLCO1B1 [PMID 16479312, 32406909]; SULT1E1 [PMID 27156127]; TGFB1 [PMID 18635743, 27156127]; TNF [PMID 16030167, 27156127].
DYSF is affected by 17alpha-ethynylestradiol [PMID 18936297]; 17beta-estradiol [PMID 22217510, 27156127, 30165855, 31614463]; Aflatoxin B2 alpha [PMID 30157460]; CGP 52608 [PMID 28238834]; FR900359 [PMID 37730182]; N(alpha)-methyl-L-tryptophan [PMID 31054353]; aflatoxin B1 [PMID 22100608, 27153756, 30157460]; all-trans-retinoic acid [PMID 17218384, 23724009, 33167477]; amiloride [PMID 15535137]; arsenite(3-) [PMID 32406909]; atrazine [PMID 22378314]; benzo[a]pyrene [PMID 27901495, 30157460, 32234424]; benzo[e]pyrene [PMID 30157460]; bis(2-ethylhexyl) phthalate [PMID 31163220]; bisphenol A [PMID 31601247]; cadmium atom [PMID 35301059]; calcitriol [PMID 21592394, 26485663]; cobalt dichloride [PMID 19320972]; doxorubicin [PMID 29803840]; ethylparaben [PMID 37690743]; fulvestrant [PMID 31601247]; methapyrilene [PMID 30157460]; methylisothiazolinone [PMID 31629900]; nickel atom [PMID 24768652]; nickel sulfate [PMID 22714537].
DYSF is affected by norethisterone acetate [PMID 22217510]; ozone [PMID 35430440]; paracetamol [PMID 21420995, 22230336, 26690555]; potassium chromate [PMID 22714537]; silicon dioxide [PMID 25895662]; sodium arsenite [PMID 24570342, 34032870]; testosterone [PMID 21592394]; triclosan [PMID 30510588]; urethane [PMID 28818685]; valproic acid [PMID 29154799].
DYSF is in a complex with ESR1; G3BP1; RORA.